Pathway: fatty acid biosynthesis
Organism: Hahella chejuensis (strain KCTC 2396)

Class: Lipid metabolism

Member: Acyl carrier protein, gene acpP (HCH_02145), UniProt Q2SK49
  Location: Cytoplasm
  Function: Carrier of the growing fatty acid chain in fatty acid biosynthesis.
  Evidence for the pathway: by sequence model
Member: 3-hydroxydecanoyl-[acyl-carrier-protein] dehydratase, gene fabA (HCH_06403), UniProt Q2S8H5, EC 4.2.1.59, 5.3.3.14
  a (3R)-hydroxyacyl-[ACP] = a (2E)-enoyl-[ACP] + H2O [RHEA:13097]
  (3R)-hydroxydecanoyl-[ACP] = (2E)-decenoyl-[ACP] + H2O [RHEA:41860]
  (2E)-decenoyl-[ACP] = (3Z)-decenoyl-[ACP] [RHEA:23568]
  Location: Cytoplasm
  Evidence for the pathway: by sequence model
